S-adenosyl-L-methionine biosynthesis in Haemophilus influenzae (strain 86-028NP)

Class: Amino-acid biosynthesis

Sub-pathway: S-adenosyl-L-methionine from L-methionine
Step 1 of 1: S-adenosylmethionine synthase, gene metK (NTHI1340), UniProt Q4QLC5, EC 2.5.1.6
  L-methionine + ATP + H2O = S-adenosyl-L-methionine + phosphate + diphosphate [RHEA:21080]
  Cofactors: Mg(2+), K(+)
  Location: Cytoplasm
  Function: Catalyzes the formation of S-adenosylmethionine (AdoMet) from methionine and ATP. The overall synthetic reaction is composed of two sequential steps, AdoMet formation and the subsequent tripolyphosphate hydrolysis which occurs prior to release of AdoMet from the enzyme.
  Evidence for the pathway: by sequence model
